A KEGG ortholog group

Pathways:
  beta-Lactam resistance (map01501)
  ABC transporters (map02010)
  Quorum sensing (map02024)

Functional classification:
  KEGG Orthology (KO) > Brite Hierarchies > Protein families: signaling and cellular processes > Transporters
  Transporters > ABC transporters, prokaryotic type > Peptide and nickel transporters > Oligopeptide transporter

The ortholog described above: oligopeptide transport system substrate-binding protein
KEGG ortholog K15580
Symbol: oppA, mppA

Genes in model organisms:
  Escherichia coli K-12 MG1655: oppA, mppA
  Bacillus subtilis subsp. subtilis 168: oppA
  Mycobacterium tuberculosis H37Rv: dppA

Cross-references:
  COG: COG4166
  TC: 3.A.1.5

References:
  Doeven MK et al. Probing receptor-translocator interactions in the oligopeptide ABC transporter by fluorescence correlation spectroscopy. Biophys J 94:3956-65 (2008) doi:10.1529/biophysj.107.120964
  Medrano MS et al. Regulators of expression of the oligopeptide permease A proteins of Borrelia burgdorferi. J Bacteriol 189:2653-9 (2007) doi:10.1128/JB.01760-06
  Hiron A et al. Only one of four oligopeptide transport systems mediates nitrogen nutrition in Staphylococcus aureus. J Bacteriol 189:5119-29 (2007) doi:10.1128/JB.00274-07
  Doeven MK et al. The binding specificity of OppA determines the selectivity of the oligopeptide ATP-binding cassette transporter. J Biol Chem 279:32301-7 (2004) doi:10.1074/jbc.M404343200
